Ammonia (part 2 of 2)
KEGG compound C00014

[Reactions]
* 5-Ureido-4-imidazole carboxylate + H2O <=> 5-Amino-4-imidazole carboxylate + Ammonia + CO2 (R04857, EC 3.5.3.-)
* 3-Methoxytyramine + H2O + Oxygen <=> 3-Methoxy-4-hydroxyphenylacetaldehyde + Hydrogen peroxide + Ammonia (R04890, EC 1.4.3.4)
* L-Normetanephrine + H2O + Oxygen <=> 3-Methoxy-4-hydroxyphenylglycolaldehyde + Ammonia + Hydrogen peroxide (R04893, EC 1.4.3.4)
* 3-Hydroxykynurenamine + Oxygen <=> 4,8-Dihydroxyquinoline + Ammonia + Hydrogen peroxide (R04907, EC 1.4.3.4)
* 5-Hydroxykynurenamine + H2O + Oxygen <=> 4,6-Dihydroxyquinoline + Ammonia + Hydrogen peroxide + H2O (R04908, EC 1.4.3.4)
* L-Selenocystathionine + H2O <=> L-Selenocysteine + Ammonia + 2-Oxobutanoate (R04930, EC 4.4.1.1)
* L-Selenocystathionine + H2O <=> Selenohomocysteine + Ammonia + Pyruvate (R04941, EC 4.4.1.13)
* Cobyrinate + 1-Aminopropan-2-ol + 6 Ammonia <=> Cobinamide + 7 H2O (R04975)
* ATP + Undecaprenyl-diphospho-N-acetylmuramoyl-(N-acetylglucosamine)-L-alanyl-gamma-D-glutamyl-L-lysyl-D-alanyl-D-alanine + Ammonia <=> ADP + Orthophosphate + Undecaprenyl-diphospho-N-acetylmuramoyl-(N-acetylglucosamine)-L-alanyl-D-isoglutaminyl-L-lysyl-D-alanyl-D-alanine (R05030, EC 6.3.5.13)
* Parapyruvate + Ammonia <=> 4-Hydroxy-4-methylglutamate + H2O (R05077)
* 4-Methylene-2-oxoglutarate + Ammonia <=> 4-Methyl-L-glutamate + H2O (R05079)
* 2-Aminobenzenesulfonate + Oxygen + NADH + H+ <=> 3-Sulfocatechol + Ammonia + NAD+ (R05156, EC 1.14.12.14)
* Methylenediurea + 2 H2O <=> N-(Hydroxymethyl)urea + CO2 + 2 Ammonia (R05169, EC 3.5.3.21)
* Methylenediurea + H2O <=> N-(Carboxyaminomethyl)urea + Ammonia (R05170, EC 3.5.1.141, 3.5.3.21)
* N-(Aminomethyl)urea + H2O <=> N-(Hydroxymethyl)urea + Ammonia (R05172, EC 3.5.1.141, 3.5.3.21)
* 16 ATP + Nitrogen + 8 Reduced ferredoxin + 8 H+ + 16 H2O <=> 16 Orthophosphate + 16 ADP + 8 Oxidized ferredoxin + 2 Ammonia + Hydrogen (R05185, EC 1.18.6.1)
* 16 ATP + Nitrogen + 4 Reduced flavodoxin + 16 H2O <=> 16 Orthophosphate + 16 ADP + 4 Oxidized flavodoxin + 2 Ammonia + Hydrogen (R05186, EC 1.19.6.1)
* 4-Aminobenzenesulfonate + Oxygen + 2 H+ <=> 4-Sulfocatechol + Ammonia (R05279, EC 1.14.12.-)
* 3,4-Dihydroxybenzoate + Ammonia <=> 4-Aminobenzoate + Oxygen + 2 H+ (R05280, EC 1.14.12.-)
* N-Methylputrescine + Oxygen + H2O <=> 4-Methylaminobutanal + Hydrogen peroxide + Ammonia (R05334, EC 1.4.3.22)
* Acrylonitrile + 2 H2O <=> Acrylic acid + Ammonia (R05358, EC 3.5.5.7)
* 2-Amino-5-oxocyclohex-1-enecarbonyl-CoA + 2 H2O <=> 1,4-Cyclohexanedione + Ammonia + CO2 + CoA (R05546)
* Acrylic acid + Ammonia <=> Acrylamide + H2O (R05551, EC 3.5.1.4)
* Chorismate + Ammonia <=> 4-Amino-4-deoxychorismate + H2O (R05552, EC 2.6.1.85)
* (S)-Ureidoglycine + H2O <=> (S)-Ureidoglycolate + Ammonia (R05554, EC 3.5.3.26)
* Biuret + H2O <=> Urea-1-carboxylate + Ammonia (R05563, EC 3.5.1.84)
* Deisopropyldeethylatrazine + H2O <=> 2-Chloro-4-hydroxy-6-amino-1,3,5-triazine + Ammonia (R05569, EC 3.8.1.8)
* Deisopropylhydroxyatrazine + H2O <=> N-Ethylammelide + Ammonia (R05574, EC 3.5.4.-)
* Anthraniloyl-CoA + 2 H+ <=> Benzoyl-CoA + Ammonia (R05585, EC 1.4.-.-)
* Benzamide + H2O <=> Benzoate + Ammonia (R05590, EC 3.5.1.4)
* Benzonitrile + 2 H2O <=> Benzoate + Ammonia (R05591, EC 3.5.5.1)
* Ammonia + 2 H2O + 6 Ferricytochrome c <=> Nitrite + 6 Ferrocytochrome c + 6 H+ (R05712, EC 1.7.2.2)
* threo-3-Hydroxy-L-aspartate <=> Oxaloacetate + Ammonia (R05758, EC 4.3.1.16)
* Thiocyanate + 2 H2O <=> Carbonyl sulfide + Ammonia + HO- (R05780, EC 3.5.5.8)
* N-Carbamoyl-L-amino acid + H2O <=> L-Amino acid + Ammonia + CO2 (R05782, EC 3.5.1.87)
* (R)-Mandelamide + H2O <=> (R)-Mandelate + Ammonia (R05783, EC 3.5.1.86)
* D-Alanine + H2O + Oxygen <=> Pyruvate + Ammonia + Hydrogen peroxide (R05861, EC 1.4.3.19, 1.4.3.3)
* alpha-Amino acid + H2O + Oxygen <=> 2-Oxo acid + Ammonia + Hydrogen peroxide (R06124, EC 1.4.3.1, 1.4.3.11)
* alpha-Amino acid <=> 2-Oxo acid + Ammonia (R06131, EC 4.3.1.17, 4.3.1.18)
* alpha-Amino acid <=> 2,3-Ene acid + Ammonia (R06132, EC 4.3.1.10, 4.3.1.23)
* Amide + H2O <=> Carboxylate + Ammonia (R06134, EC 3.5.1.1, 3.5.1.19)
* Amidine + H2O <=> Amide + Ammonia (R06138, EC 3.5.3.12, 3.5.3.13)
* Methylamine + Oxygen + H2O <=> Formaldehyde + Ammonia + Hydrogen peroxide (R06154, EC 1.4.3.21)
* Cadaverine + H2O + Oxygen <=> 5-Aminopentanal + Ammonia + Hydrogen peroxide (R06740, EC 1.4.3.21)
* 4-Hydroxyaniline + H2O <=> p-Benzoquinone + Ammonia (R06852, EC 1.4.-.-)
* Ammelide + H2O <=> Cyanuric acid + Ammonia (R06967, EC 3.5.4.42)
* Melamine + H2O <=> Ammeline + Ammonia (R06968, EC 3.5.4.45, 3.8.1.8)
* Ammeline + H2O <=> Ammelide + Ammonia (R06969, EC 3.5.4.45)
* Cyromazine + H2O <=> N-Cyclopropylammeline + Ammonia (R06970, EC 3.5.4.-)
* N-Cyclopropylammeline + H2O <=> N-Cyclopropylammelide + Ammonia (R06971, EC 3.5.4.-)
* L-Aspartate + H2O + NAD+ <=> Oxaloacetate + Ammonia + NADH + H+ (R07164, EC 1.4.1.21)
* L-Aspartate + H2O + NADP+ <=> Oxaloacetate + Ammonia + NADPH + H+ (R07165, EC 1.4.1.21)
* D-Amino acid + H2O + Acceptor <=> 2-Oxo acid + Ammonia + Reduced acceptor (R07166, EC 1.4.99.6)
* Taurine + H2O + Acceptor <=> Sulfoacetaldehyde + Ammonia + Reduced acceptor (R07167, EC 1.4.99.2)
* Acetyl phosphate + Ammonia + Thioredoxin disulfide + H2O <=> Glycine + Orthophosphate + Thioredoxin (R07226, EC 1.21.4.2)
* dCTP + 2 H2O <=> dUMP + Diphosphate + Ammonia (R07307, EC 3.5.4.30)
* Carbamate <=> Ammonia + CO2 (R07316, EC 3.5.1.110, 3.5.1.139)
* Cephalosporin C + H2O + Oxygen <=> (7R)-7-(5-Carboxy-5-oxopentanoyl)aminocephalosporinate + Ammonia + Hydrogen peroxide (R07400, EC 1.4.3.3)
* gamma-L-Glutamylputrescine + H2O + Oxygen <=> gamma-Glutamyl-gamma-aminobutyraldehyde + Ammonia + Hydrogen peroxide (R07415, EC 1.4.3.-)
* L-Lysine + Oxygen + H2O <=> L-2-Aminoadipate 6-semialdehyde + Hydrogen peroxide + Ammonia (R07598, EC 1.4.3.20)
* L-Cysteate + H2O <=> Pyruvate + HSO3- + Ammonia (R07634, EC 4.4.1.25)
* 2 ATP + HCO3- + Ammonia <=> 2 ADP + Orthophosphate + Carbamoyl phosphate (R07641, EC 6.3.5.5)
* Aniline + Oxygen <=> Catechol + Ammonia (R07700, EC 1.14.-.-)
* 3,5-Dibromo-4-hydroxybenzamide + H2O <=> 3,5-Dibromo-4-hydroxybenzoate + Ammonia (R07782, EC 3.5.1.-)
* 4-Chloroaniline + Oxygen + 2 H+ <=> 4-Chlorocatechol + Ammonia (R07793, EC 1.14.-.-)
* Phenylacetonitrile + 2 H2O <=> Phenylacetic acid + Ammonia (R07855, EC 3.5.5.1)
* 6-Oxo-1,4,5,6-tetrahydronicotinate + 2 H2O <=> 2-Formylglutarate + Ammonia (R07984, EC 3.5.2.18)
* S-(Indolylmethylthiohydroximoyl)-L-cysteine + H2O <=> Indolylmethylthiohydroximate + Pyruvate + Ammonia (R08170, EC 4.4.1.-)
* 5'-Deoxy-5-fluorocytidine + H2O <=> 5'-Deoxy-5-fluorouridine + Ammonia (R08221, EC 3.5.4.5)
* alpha-Fluoro-beta-ureidopropionic acid + H2O <=> alpha-Fluoro-beta-alanine + CO2 + Ammonia (R08228, EC 3.5.1.6)
* Felbamate + H2O <=> 2-Phenyl-1,3-propanediol monocarbamate + CO2 + Ammonia (R08305)
* 3-Carbamoyl-2-phenylpropionaldehyde <=> Atropaldehyde + CO2 + Ammonia (R08308)
* Didemethylcitalopram + H2O + Oxygen <=> Citalopram aldehyde + Ammonia + Hydrogen peroxide (R08348, EC 1.4.3.4)
* D-Galactosamine 6-phosphate + H2O <=> D-Tagatose 6-phosphate + Ammonia (R08365, EC 3.5.99.-)
* Phosphoramidate + D-Glucose <=> D-Glucose 1-phosphate + Ammonia (R08514, EC 2.7.1.62)
* 2-Amino-3,7-dideoxy-D-threo-hept-6-ulosonic acid + H2O + NAD+ <=> 3-Dehydroquinate + Ammonia + NADH + H+ (R08569, EC 1.4.1.24)
* dTDP-4-amino-4,6-dideoxy-D-glucose + S-Adenosyl-L-methionine + Reduced acceptor <=> dTDP-3-oxo-4,6-dideoxy-D-glucose + Ammonia + L-Methionine + 5'-Deoxyadenosine + Acceptor (R08583, EC 4.3.1.30)
* 2-Aminobut-2-enoate + H2O <=> 2-Oxobutanoate + Ammonia (R08637)
* S-(Phenylacetothiohydroximoyl)-L-cysteine + H2O <=> Phenylacetothiohydroximate + Pyruvate + Ammonia (R08654, EC 4.4.1.-)
* S-(Hydroxyphenylacetothiohydroximoyl)-L-cysteine + H2O <=> p-Hydroxyphenylacetothiohydroximate + Pyruvate + Ammonia (R08660, EC 4.4.1.-)
* S-(4-Methylthiobutylthiohydroximoyl)-L-cysteine + H2O <=> 4-Methylthiobutylthiohydroximate + Pyruvate + Ammonia (R08667, EC 4.4.1.-)
* S-Alkyl-thiohydroximate + H2O <=> Thiohydroximic acid + Pyruvate + Ammonia (R08686, EC 4.4.1.-)
* Dehydroalanine + H2O <=> Pyruvate + Ammonia (R08698)
* 3,4-Dihydroxy-L-phenylalanine + NADH + H+ <=> 3,4-Dihydroxyphenylpropanoate + NAD+ + Ammonia (R08846, EC 4.3.1.22)
* 2 3,4-Dihydroxy-L-phenylalanine + Oxygen <=> 2 3-(3,4-Dihydroxyphenyl)pyruvate + 2 Ammonia (R08920, EC 1.13.12.15)
* 2-Oxo-4-hydroxy-5-aminovalerate <=> 2,5-Dioxopentanoate + Ammonia (R09253)
* 4-Aminocatechol + H2O <=> Benzene-1,2,4-triol + Ammonia (R09285)
* Aminohydroquinone + H2O <=> Benzene-1,2,4-triol + Ammonia (R09287)
* Se-Methyl-L-selenocysteine + H2O <=> Pyruvate + Ammonia + Methaneselenol (R09366, EC 4.4.1.1, 4.4.1.13)
* 2,5-Diamino-6-(5-phospho-D-ribitylamino)pyrimidin-4(3H)-one + H2O <=> 5-Amino-6-(5'-phospho-D-ribitylamino)uracil + Ammonia (R09377)
* D-Amino acid + H2O + Quinone <=> 2-Oxo acid + Ammonia + Hydroquinone (R09493, EC 1.4.5.1)
* Ammonia + Reduced acceptor + Oxygen <=> Hydroxylamine + Acceptor + H2O (R09519, EC 1.14.99.39)
* Oleamide + H2O <=> (9Z)-Octadecenoic acid + Ammonia (R09537, EC 3.5.1.99)
* 4 2-Imino-3-(7-chloroindol-3-yl)propanoate + Oxygen <=> 2 3,4-Bis(7-chloroindol-3-yl)pyrrole-2,5-dicarboxylate + 2 Ammonia + 2 H2O (R09566, EC 1.21.98.2)
* (R)-Piperazine-2-carboxamide + H2O <=> (R)-Piperazine-2-carboxylate + Ammonia (R09647, EC 3.5.1.100)
* beta-Alaninamide + H2O <=> beta-Alanine + Ammonia (R09648, EC 3.5.1.100)
* (S)-Piperazine-2-carboxamide + H2O <=> (S)-Piperazine-2-carboxylate + Ammonia (R09649, EC 3.5.1.101)
* L-Prolinamide + H2O <=> L-Proline + Ammonia (R09650, EC 3.5.1.101)
* 5'-Methylthioadenosine + H2O <=> 5'-S-Methyl-5'-thioinosine + Ammonia (R09660, EC 3.5.4.31)
* 5-Nitroanthranilate + H2O <=> 5-Nitrosalicylate + Ammonia (R09661, EC 3.5.99.8)
* (S)-Piperidine-2-carboxamide + H2O <=> L-Pipecolate + Ammonia (R09680, EC 3.5.1.101)
* threo-3-Hydroxy-D-aspartate <=> Oxaloacetate + Ammonia (R09683, EC 4.3.1.27)
* Nitric oxide + Ammonia + 3 Ferrocytochrome c <=> Hydrazine + H2O + 3 Ferricytochrome c (R09799, EC 1.7.2.7)
* Nitric oxide + Ammonia <=> Nitrous oxide + H2O (R09809, EC 1.7.1.14)
* L-Tyrosine + H2O + NAD+ <=> 3-(4-Hydroxyphenyl)pyruvate + Ammonia + NADH + H+ (R09830, EC 1.4.1.20)
* 8-Oxoguanine + H2O <=> Urate + Ammonia (R09876, EC 3.5.4.32)
* (Z)-3-Ureidoacrylate peracid + H2O <=> (Z)-3-Peroxyaminoacrylate + CO2 + Ammonia (R09948, EC 3.5.1.110)
* (Z)-2-Methylureidoacrylate peracid + H2O <=> (Z)-2-Methylperoxyaminoacrylate + CO2 + Ammonia (R09950, EC 3.5.1.110)
* 2 ATP + Ammonia + 7-Carboxy-7-carbaguanine <=> 2 AMP + 2 Diphosphate + 7-Cyano-7-carbaguanine (R09978, EC 6.3.4.20)
* Aminoacrylate + H2O <=> 3-Oxopropanoate + Ammonia (R09983, EC 3.5.1.-)
* 4-Amino-5-aminomethyl-2-methylpyrimidine + H2O <=> 4-Amino-5-hydroxymethyl-2-methylpyrimidine + Ammonia (R09993, EC 3.5.99.2, 3.5.99.-)
* Methylamine + Coenzyme M <=> Ammonia + 2-(Methylthio)ethanesulfonate (R09998, EC 2.1.1.247, 2.1.1.248)
* 6-Carboxy-5,6,7,8-tetrahydropterin <=> 7-Carboxy-7-carbaguanine + Ammonia (R10002, EC 4.3.99.3)
* (2R,3R)-3-Methylornithinyl-N6-lysine + NAD+ + H2O <=> (2R,3R)-3-Methylglutamyl-5-semialdehyde-N6-lysine + Ammonia + NADH + H+ (R10012, EC 1.4.1.-)
* Methylamine + Co(I) corrinoid protein <=> Ammonia + Methyl-Co(III) corrinoid protein (R10014, EC 2.1.1.248)
* L-Lysine + NAD+ <=> (S)-2,3,4,5-Tetrahydropyridine-2-carboxylate + NADH + H+ + Ammonia (R10054, EC 1.4.1.18)
* Cyanate + HCO3- + H+ <=> Ammonia + 2 CO2 (R10079, EC 4.2.1.104)
* L-Glutamate + 2 Oxidized ferredoxin + H2O <=> Ammonia + 2-Oxoglutarate + 2 Reduced ferredoxin + 2 H+ (R10086, EC 1.4.7.1)
* D-Ribose 5-phosphate + D-Glyceraldehyde 3-phosphate + Ammonia <=> Pyridoxal phosphate + 4 H2O + Orthophosphate (R10088, EC 4.3.3.6)
* tRNA adenine + H2O <=> tRNA hypoxanthine + Ammonia (R10223, EC 3.5.4.33)
* tRNA(Ala) adenine + H2O <=> tRNA(Ala) hypoxanthine + Ammonia (R10231, EC 3.5.4.34)
* tRNA cytosine + H2O <=> tRNA uridine + Ammonia (R10232, EC 3.5.4.35)
* Iminoglycine + H2O <=> Glyoxylate + Ammonia (R10245, EC 1.4.3.19)
* 5-Phosphooxy-L-lysine + H2O <=> L-2-Aminoadipate 6-semialdehyde + Ammonia + Orthophosphate (R10270, EC 4.2.3.134)
* L-Lysine <=> L-Pipecolate + Ammonia (R10277, EC 4.3.1.28)
* Kanamycin B + 2-Oxoglutarate + Oxygen <=> 2'-Dehydrokanamycin A + Succinate + Ammonia + CO2 (R10312, EC 1.14.11.37)
* D-Glucosaminate-6-phosphate <=> 2-Dehydro-3-deoxy-6-phospho-D-gluconate + Ammonia (R10408, EC 4.3.1.29)
* O-Ureido-D-serine + ATP + H2O <=> Cycloserine + CO2 + Ammonia + ADP + Orthophosphate (R10470, EC 6.3.3.5)
* 6-Amino-6-deoxyfutalosine + H2O <=> Futalosine + Ammonia (R10695, EC 3.5.4.40)
* (4S,5R)-4,5,6-Trihydroxy-2-iminohexanoate + H2O <=> 2-Dehydro-3-deoxy-D-gluconate + Ammonia (R10775, EC 4.3.1.9)
* Ammonia + Carboxyphosphate <=> Carbamate + Orthophosphate (R10949, EC 6.3.5.5)
* Iminoarginine + H2O <=> 5-Guanidino-2-oxopentanoate + Ammonia (R11017, EC 1.4.99.6)
* D-Arginine + Acceptor + H2O <=> 5-Guanidino-2-oxopentanoate + Ammonia + Reduced acceptor (R11018, EC 1.4.99.6)
* S-(Hercyn-2-yl)-L-cysteine S-oxide + Reduced acceptor <=> Ergothioneine + Pyruvate + Ammonia + Acceptor (R11023, EC 4.4.1.36)
* 5-Guanidino-2-oxopentanoate + NADH + H+ + Ammonia <=> L-Arginine + NAD+ + H2O (R11031, EC 1.4.1.25)
* 5-Guanidino-2-oxopentanoate + NADPH + H+ + Ammonia <=> L-Arginine + NADP+ + H2O (R11032, EC 1.4.1.25)
* 5'-Deoxyadenosine + H2O <=> 5'-Deoxyinosine + Ammonia (R11094, EC 3.5.4.41)
* 2-Iminobutanoate + H2O <=> 2-Oxobutanoate + Ammonia (R11098, EC 3.5.99.10, 4.3.1.19)
* 2-Iminopropanoate + H2O <=> Pyruvate + Ammonia (R11099, EC 3.5.99.10, 4.1.99.1)
* [Prokaryotic ubiquitin-like protein]-L-glutamine + H2O <=> Prokaryotic ubiquitin-like protein + Ammonia (R11209, EC 3.5.1.119)
* L-Tryptophan <=> 3-Indoleacrylate + Ammonia (R11328, EC 4.3.1.31)
* GDP-4-dehydro-6-deoxy-D-mannose + L-Glutamate <=> GDP-4-dehydro-3,6-dideoxy-alpha-D-mannose + 2-Oxoglutarate + Ammonia (R11409, EC 4.2.1.168)
* 2-Aminomuconate + H2O <=> 2-Hydroxymuconate + Ammonia (R11532, EC 3.5.99.11)
* L-Asparaginyl-protein + H2O <=> L-Aspartyl-protein + Ammonia (R11559, EC 3.5.1.121)
* L-Glutaminyl-peptide + H2O <=> L-Glutamyl-protein + Ammonia (R11560, EC 3.5.1.122)
* L-Arginine + H2O + Oxygen <=> 5-Guanidino-2-oxopentanoate + Ammonia + Hydrogen peroxide (R11604, EC 1.4.3.25)
* Oxamate + H2O <=> Oxalate + Ammonia (R11617, EC 3.5.1.126)
* 3',5'-Cyclic AMP + H2O <=> 3',5'-Cyclic IMP + Ammonia (R11619, EC 3.5.4.46)
* S-(Hercyn-2-yl)-L-cysteine S-oxide + H2O <=> 2-(Hydroxysulfanyl)hercynine + Pyruvate + Ammonia (R11864, EC 4.4.1.36)
* 3,4-Dihydroxy-L-phenylalanine + Oxygen + H2O <=> 3,4-Dihydroxyphenylacetaldehyde + CO2 + Ammonia + Hydrogen peroxide (R11916, EC 4.1.1.107)
* L-Tyrosine + Oxygen + H2O <=> 4-Hydroxyphenylacetaldehyde + CO2 + Ammonia + Hydrogen peroxide (R11917, EC 4.1.1.108)
* L-Phenylalanine + Oxygen + H2O <=> Phenylacetaldehyde + CO2 + Ammonia + Hydrogen peroxide (R11918, EC 4.1.1.109)
* Aminoimidazole ribotide + S-Adenosyl-L-methionine + Reduced acceptor <=> 5-Hydroxybenzimidazole + 5'-Deoxyadenosine + L-Methionine + Formate + Ammonia + Orthophosphate + Acceptor (R11919, EC 4.1.99.23)
* 12 Reduced ferredoxin + 12 H+ + Nitrogen + 40 ATP + 40 H2O <=> 12 Oxidized ferredoxin + 3 Hydrogen + 2 Ammonia + 40 ADP + 40 Orthophosphate (R12084, EC 1.18.6.2)
* N-(5'-Phospho-D-1'-ribulosylformimino)-5-amino-1-(5''-phospho-D-ribosyl)-4-imidazolecarboxamide + Ammonia <=> 1-(5'-Phosphoribosyl)-5-amino-4-imidazolecarboxamide + D-erythro-1-(Imidazol-4-yl)glycerol 3-phosphate + H2O (R12152, EC 4.3.2.10)
* 5-Amino-5-(4-hydroxybenzyl)-6-(D-ribitylimino)-5,6-dihydrouracil + S-Adenosyl-L-methionine <=> 7,8-Didemethyl-8-hydroxy-5-deazariboflavin + Ammonia + L-Methionine + 5'-Deoxyadenosine (R12162, EC 4.3.1.32)
* Ammonia + HCO3- <=> Carbamate + H2O (R12185, EC 2.7.2.2, 3.5.1.5)
* L-Cysteine-S-conjugate + H2O <=> Thiol + Ammonia + Pyruvate (R12188, EC 4.4.1.13)
* beta-D-GlcNAc-(1->4)-Mur2Ac(oyl-L-Ala-gamma-D-O-P-Glu-L-Lys-D-Ala-D-Ala)-diphospho-ditrans,octacis-undecaprenol + Ammonia <=> Undecaprenyl-diphospho-N-acetylmuramoyl-(N-acetylglucosamine)-L-alanyl-D-isoglutaminyl-L-lysyl-D-alanyl-D-alanine + Orthophosphate (R12331, EC 6.3.5.13)
* 1-Carboxybiuret + H2O <=> Urea-1,3-dicarboxylate + Ammonia (R12333, EC 3.5.1.131)
* 4-Chloro-L-lysine + Reduced acceptor + Oxygen <=> 2-Amino-4-chloro-4-pentenoic acid + Acceptor + Formaldehyde + Ammonia + H2O (R12408, EC 1.14.99.-)
* Methylureidoacrylate + H2O <=> Methylaminoacrylate + CO2 + Ammonia (R12623, EC 3.5.1.110)
* Ureidoacrylate + H2O <=> Aminoacrylate + CO2 + Ammonia (R12625, EC 3.5.1.110)
* 3-Amino-5-[(4-hydroxyphenyl)methyl]-4,4-dimethylpyrrolidin-2-one + Oxygen + H2O <=> 5-[(4-Hydroxyphenyl)methyl]-4,4-dimethylpyrrolidine-2,3-dione + Ammonia + Hydrogen peroxide (R12684, EC 1.4.3.26)
* 5-[(4-Hydroxyphenyl)methyl]-3-imino-4,4-dimethylpyrrolidin-2-one + H2O <=> 5-[(4-Hydroxyphenyl)methyl]-4,4-dimethylpyrrolidine-2,3-dione + Ammonia (R12686, EC 1.4.3.26)
* Chorismate + Ammonia <=> 2-Amino-2-deoxyisochorismate + H2O (R12937, EC 2.6.1.123)
* 2-Amino-2-deoxyisochorismate + Ammonia <=> 4-Amino-4-deoxychorismate + Ammonia (R12938, EC 2.6.1.123)
* Chorismate + 2 L-Glutamine + H2O <=> 4-Amino-4-deoxychorismate + 2 L-Glutamate + Ammonia (R12939, EC 2.6.1.123)
* Secondary-alkyl amine + NAD+ + H2O <=> Ketone + NADH + Ammonia + H+ (R13021, EC 1.4.1.28)
* Secondary-alkyl amine + NADP+ + H2O <=> Ketone + NADPH + Ammonia + H+ (R13022, EC 1.4.1.28)
* Iminoaspartate + H2O <=> Oxaloacetate + Ammonia (R13023, EC 1.4.1.21)
* Adenine in double-stranded RNA + H2O <=> Hypoxanthine in double-stranded RNA + Ammonia (R13080, EC 3.5.4.37)
* sym-Homospermidine + Oxygen + H+ <=> N-(4-Aminobutylpyrrolinium) ion + Hydrogen peroxide + Ammonia (R13138, EC 1.4.3.27)
* N-(4-Aminobutylpyrrolinium) ion + Oxygen + H2O <=> N-(4-Oxobutylpyrrolinium) ion + Ammonia + Hydrogen peroxide (R13139, EC 1.4.3.27)
* sym-Homospermidine + 2 Oxygen + H2O <=> 1-Formylpyrrolizidine + 2 Hydrogen peroxide + 2 Ammonia (R13141, EC 1.4.3.27)
* (E)-2-Aminoethenylphosphonate + H2O <=> Phosphonoacetaldehyde + Ammonia (R13194, EC 4.3.1.33)
* (1R)-(2-Amino-1-hydroxyethyl)phosphonate <=> Phosphonoacetaldehyde + Ammonia (R13195, EC 4.3.1.33)
* L-Arginine + 2 H2O <=> L-Ornithine + CO2 + 2 Ammonia (R13308, EC 3.5.3.27)
* 2-Aminoethylphosphonate + Oxygen + H2O <=> Phosphonoacetaldehyde + Ammonia + Hydrogen peroxide (R13389, EC 1.5.3.27)
* Urea + 2 H2O <=> HCO3- + 2 Ammonia (R13420, EC 3.5.1.5)
* Urea + H2O <=> Carbamate + Ammonia (R13421, EC 3.5.1.5)
* 4-Hydroxylaminobenzoate + H2O <=> 3,4-Dihydroxybenzoate + Ammonia (R13558, EC 4.3.3.-)

[Pathways]
* Arginine biosynthesis (map00220)
* Purine metabolism (map00230)
* Alanine, aspartate and glutamate metabolism (map00250)
* Glycine, serine and threonine metabolism (map00260)
* Cyanoamino acid metabolism (map00460)
* Glyoxylate and dicarboxylate metabolism (map00630)
* Lipoic acid metabolism (map00785)
* Nitrogen metabolism (map00910)
* Metabolic pathways (map01100)
* Biosynthesis of secondary metabolites (map01110)
* Microbial metabolism in diverse environments (map01120)
* Carbon metabolism (map01200)
* Biosynthesis of amino acids (map01230)
* Nitrogen cycle (map01310)
* Proximal tubule bicarbonate reclamation (map04964)
* Collecting duct acid secretion (map04966)
* Protein digestion and absorption (map04974)
* Vibrio cholerae infection (map05110)
* Epithelial cell signaling in Helicobacter pylori infection (map05120)

[Modules]
* Urea cycle (M00029)
* Nitrogen fixation, nitrogen => ammonia (M00175)
* Nitrification, ammonia => nitrite (M00528)
* Dissimilatory nitrate reduction, nitrate => ammonia (M00530)
* Assimilatory nitrate reduction, nitrate => ammonia (M00531)
* Photorespiration (M00532)
* Glycine cleavage system (M00621)
* Complete nitrification, comammox, ammonia => nitrite => nitrate (M00804)
* Anammox, nitrite + ammonia => nitrogen (M00973)
* Ornithine-ammonia cycle (M00978)

[Networks]
* Urea cycle (nt06010)

[Comment]
* Same as: D02916

[Cross-references]
* CAS: 7664-41-7
* PubChem: 3316
* ChEBI: 16134
* KNApSAcK: C00007267
* PDB-CCD: NH2[PDBj] NH3[PDBj]
* J-GLOBAL: J3.748F
